Regulon: HTCS_Hep regulon
Species: Bacteroides stercoris ATCC 43183
Database: RegPrecise 3
Biological process: Heparin utilization
Effector: Heparin
Regulator family: [Other]
Regulator locus tag: BACSTE_03701
Regulog: HTCS_Hep - Bacteroidaceae
Regulator type: Transcription factor
Regulation mode: activator (repressor)
Size: 6 genes in 2 operons
Method: comparative genomics reconstruction; positions are relative to the first gene's start codon

Regulated operons:
Operon hepC
  Site: ACAAATATAG-(11)-ACAAATAGGG at -96 (score 7.9)
  hepC (BACSTE_03699): Heparin lyase I / Heparinase I (EC 4.2.2.7)
Operon hepL1-BT4661-susC_Hep-1-susC_Hep-1-susD_Hep
  Site: ACAAATACGA-(11)-ACAAATTTAA at -148 (score 8.7)
  hepL1 (BACSTE_03702): Heparinase III protein / Heparitin sulfate lyase (EC 4.2.2.8)
  BT4661 (BACSTE_03703): Hypothetical protein, presumably involved in heparin utilization
  susC_Hep-1 (BACSTE_03704): TonB-dependent outer membrane transporter of heparin oligosaccharides
  susC_Hep-1 (BACSTE_03705): TonB-dependent outer membrane transporter of heparin oligosaccharides
  susD_Hep (BACSTE_03706): Outer membrane polysaccharide binding protein for heparin oligosaccharides
